Mir9-2 (MGI:MGI:3619442)
GO-CAM causal activity model. Organism: Mus musculus.

Annotated activities:
- Mir9-2 acts causally upstream of or within regulation of neuron differentiation [genetic interaction: PMID 18842901]
- Mir9-2 acts causally upstream of or within regulation of gene expression [genetic interaction: PMID 18842901]
- Mir9-2 acts causally upstream of or within olfactory bulb interneuron differentiation [direct assay: PMID 25937343]
- Mir9-2 acts causally upstream of or within cellular response to leukemia inhibitory factor [expression pattern: PMID 20439489]
- Mir9-2 acts causally upstream of or within interneuron axon guidance [direct assay: PMID 25937343]
- Mir9-2 acts causally upstream of or within cellular hyperosmotic salinity response [direct assay: PMID 17028171]
- Mir9-2 acts causally upstream of or within long-term synaptic potentiation [expression pattern: PMID 25858512]
- Mir9-2 acts causally upstream of or within cellular response to ethanol [direct assay: PMID 19091803]